# 5-HT1D receptor
Class: G protein-coupled receptor
Family: 5-Hydroxytryptamine receptors
Genes: human HTR1D; mouse Htr1d; rat Htr1d

Ligands:
- Endogenous: 5-hydroxytryptamine (agonist, full agonist; pKi 8.0-9.0; human; PMID 10431754, 1565658, 9208142, 9776361, 8957260, 8967979, 1652050)
- Endogenous: 5-HT-moduline (allosteric modulator, negative; pIC50 12.0; human; PMID 9774213)
- Approved drug: almotriptan (agonist; pIC50 7.9; human; PMID 11134654)
- Approved drug: aripiprazole (agonist, full agonist; pKi 7.2; human; PMID 12784105)
- Approved drug: asenapine (agonist, full agonist; pKi 8.4; human; PMID 8935801)
- Approved drug: bromocriptine (agonist, partial agonist; pKi 8.0; human; PMID 12388666)
- Approved drug: cabergoline (agonist, partial agonist; pKi 8.1; human; PMID 12388666)
- Approved drug: clozapine (agonist, full agonist; pKi 6.4; human; PMID 8935801)
- Approved drug: dihydroergotamine (agonist, full agonist; pKi 9.2-9.9; human; PMID 9605573, 8967979, 1652050)
- Approved drug: eletriptan (agonist, full agonist, selective; pKi 8.9; human; PMID 10193663)
- Approved drug: ergotamine (agonist; pKi 9.1; human; PMID 10715164)
- Approved drug: frovatriptan (agonist; pKi 8.4; human; PMID 9986723)
- Approved drug: lisuride (agonist, partial agonist; pKi 9.0; human; PMID 12388666)
- Approved drug: naratriptan (agonist, full agonist; pKi 8.4-9.0; human; PMID 10193663, 9303569, 7780656)
- Approved drug: olanzapine (agonist, full agonist; pKi 6.2; human; PMID 8935801)
- Approved drug: oxymetazoline (agonist, partial agonist; pKi 9.4; human; PMID 9632357)
- Approved drug: pergolide (agonist, partial agonist; pKi 7.9; human; PMID 12388666)
- Approved drug: quetiapine (agonist, full agonist; pKi 5.7; human; PMID 8935801)
- Approved drug: rizatriptan (agonist, full agonist; pKi 7.9; human; PMID 10193663)
- Approved drug: sumatriptan (agonist, full agonist; pKi 8.0-8.7; human; PMID 10611634, 10193663, 1565658, 8967979, 1652050)
- Approved drug: terguride (agonist, partial agonist; pKi 7.8; human; PMID 12388666)
- Approved drug: xanomeline (agonist, full agonist; pKi 8.2; human; PMID 9884068)
- Approved drug: ziprasidone (agonist, full agonist; pKi 9.0; human; PMID 8935801)
- Approved drug: zolmitriptan (agonist, full agonist; pKi 8.9; human; PMID 10193663)
- Approved drug: fluspirilene (antagonist; pKi 6.0; human; PMID 8935801)
- Approved drug: haloperidol (antagonist; pKi 6.6; human; PMID 8935801)
- Approved drug: ketanserin (antagonist; pKi 7.4-7.5; human; PMID 9303569, 8967979)
- Approved drug: methysergide (antagonist; pKi 8.4-8.9; human; PMID 1565658, 8967979)
- Approved drug: risperidone (antagonist; pKi 7.8-8.0; human; PMID 8935801, 8967979)
- Approved drug: sertindole (antagonist; pKi 7.2; human; PMID 8935801)
- Approved drug: vortioxetine (antagonist; pIC50 5.4; rat; PMID 15341484)
- Approved drug: yohimbine (antagonist; pKi 7.2-7.7; human; PMID 10611634, 1565658, 8967979, 1652050)
- Approved drug: zotepine (antagonist; pKi 9.3; human; PMID 8935801)
- α-methyl-5-HT (agonist, full agonist; pKi 6.1-6.6; human; PMID 8967979)
- 1-naphthylpiperazine (agonist, full agonist; pKi 8.1-8.2; human; PMID 9397179, 1565658)
- 2-methyl-5-HT (agonist, full agonist; pKi 5.7-6.2; human; PMID 1565658, 8967979)
- 5-CT (agonist, full agonist; pKi 8.6-9.2; human; PMID 1565658, 8967979, 1652050)
- 5-MeOT (agonist, full agonist; pKi 7.4-8.7; human; PMID 1565658, 8967979, 1652050)
- 7-methoxy-1-naphthylpiperazine (agonist, full agonist; pKi 9.2; human; PMID 9397179)
- 8-OH-DPAT (agonist, full agonist; pKi 6.9-7.3; human; PMID 10193663, 9303569, 8967979)
- BRL-15572 (agonist, partial agonist; pKi 7.9; human; PMID 9303567)
- CGS-12066 (agonist, full agonist; pKi 8.5-8.6; human; PMID 1565658, 1652050)
- CP-122288 (agonist, full agonist; pIC50 7.7; human; PMID 9303569)
- EMDT (agonist, full agonist; pKi 6.5; human; PMID 10715164)
- GR 127935 (agonist, partial agonist; pKi 8.6-9.1; human; PMID 9397179, 9303567, 9776361, 8957260, 9548813)
- L-694,247 (agonist; pKi 9.0; human; PMID 9855638)
- LY344864 (agonist, full agonist; pKi 6.2; human; PMID 9395253)
- PNU109291 (agonist, selective; pKi 9.1; gorilla; PMID 9632349)
- RU 24969 (agonist, full agonist; pKi 7.7; human; PMID 1652050)
- SB 216641 (agonist, partial agonist; pKi 7.6; human; PMID 9303567)
- TFMPP (agonist, full agonist; pKi 7.1-7.2; human; PMID 1565658, 1652050)
- [125I]GTI (agonist, selective; pKd 8.9; rat; PMID 1738002, 8361548)
- [3H]5-CT (agonist, non-selective; pKd 9.1; human; PMID 10452531)
- [3H]5-HT (agonist, full agonist; pKd 8.2-8.6; human; PMID 1565658, 9776361, 9605573)
- [3H]8-OH-DPAT (agonist, full agonist; pKd 9.0; human; PMID 10431754)
- [3H]alniditan (agonist, full agonist; pKd 8.8-8.9; human; PMID 9605573)
- [3H]eletriptan (agonist, full agonist; pKd 9.1; human; PMID 10193663)
- [3H]sumatriptan (agonist, full agonist; pKd 8.2; human; PMID 10193663)
- alniditan (agonist, full agonist; pKi 8.7-9.4; human; PMID 9605573, 8967979)
- avitriptan (agonist; pKi 8.4; human; PMID 9050026)
- capeserod (agonist, partial agonist; pKi 5.1; human; PMID 12130738)
- dimethyltryptamine (agonist, full agonist; pKi 7.0-7.3; human; PMID 8967979)
- dipropyl-5-CT (agonist, full agonist; pIC50 7.9; human; PMID 1565658)
- donitriptan (agonist, full agonist; pKi 9.3; human; PMID 10381763)
- donitriptan (agonist, full agonist; pKi 9.6; rat; PMID 10381763)
- lysergic acid (agonist, full agonist; pKi 8.8-9.0; human; PMID 8967979)
- lysergol (agonist, full agonist; pKi 9.2; human; PMID 1565658)
- roxindole (agonist, partial agonist; pKi 7.0-7.2; human; PMID 10431754, 12388666)
- tryptamine (agonist, full agonist; pKi 6.8-7.4; human; PMID 1565658, 8967979)
- (+)-WAY 100135 (antagonist; pKi 7.6; human; PMID 9208142)
- 9-OH-risperidone (antagonist; pKi 7.9; human; PMID 8935801)
- m-chlorophenylpiperazine (antagonist; pKi 6.7; human; PMID 1652050)
- GR 127935 (antagonist; pKi 8.3-8.6; human; PMID 8967979)
- L-772,405 (antagonist; pIC50 9.0; human; PMID 10585208)
- LY310762 (antagonist; pKi 6.6; guinea pig; PMID 15189767)
- MPDT (antagonist; pKi 5.2; human; PMID 10715164)
- S33084 (antagonist; pKi 6.9; human; PMID 10869410)
- SB 224289 (antagonist; pKi 6.3; human; PMID 9776361, 9548813)
- SB 272183 (antagonist; pKi 8.7; human; PMID 11454652)
- SB 277011-A (antagonist; pKi 5.8; human; PMID 10945872)
- SB 649915 (antagonist; pKi 8.8; human; PMID 15887956)
- SB 714786 (antagonist, selective; pKi 9.1; human; PMID 15887956)
- [3H]GR 125,743 (antagonist, selective; pKd 8.6; human; PMID 10452531)
- bufotenine (antagonist; pKi 7.7-8.0; human; PMID 8967979)
- cyanopindolol (antagonist; pKi 7.1; human; PMID 1652050)
- metergoline (antagonist; pKi 8.6-9.2; human; PMID 9303569, 8967979, 1652050)
- methiothepin (antagonist, inverse agonist; pKi 7.3-8.2; human; PMID 8957260, 9303569, 8967979, 1652050)
- ocaperidone (antagonist; pKi 8.7-8.8; human; PMID 8967979)
- pipamperone (antagonist; pKi 6.8; human; PMID 8935801)
- rauwolscine (antagonist; pKi 7.8; human; PMID 1565658)
- ritanserin (antagonist; pKi 7.6; human; PMID 8967979)
- spiperone (antagonist; pKi 5.5-6.0; human; PMID 1565658, 1652050)